MNXR111544: theobromine:oxygen oxidoreductase (N3-demethylating)

Reaction: NADH + H(+) + O2 + theobromine = formaldehyde + 7-methylxanthine + NAD(+) + H2O
Mass and charge balanced.
EC numbers: 1.13.12.-; 1.14.13.179 (methylxanthine N(3)-demethylase)

The same reaction in each source database:
- KEGG R07961 (theobromine:oxygen oxidoreductase (N3-demethylating)): Theobromine + NADH + H+ + Oxygen <=> 7-Methylxanthine + NAD+ + Formaldehyde + H2O
- Rhea 30319: theobromine + NADH + O2 + H(+) = 7-methylxanthine + formaldehyde + NAD(+) + H2O
- ModelSEED rxn07751 (R07961; theobromine N3-demethylase (NADH); theobromine:oxygen oxidoreductase (N3-demethylating)): NADH + O2 + H+ + Theobromine = H2O + NAD + Formaldehyde + 7-Methylxanthine
- VMH TBROR: O2 + h + Nicotinamide adenine dinucleotide - reduced + 3,7-Dimethylxanthine => Water + Nicotinamide adenine dinucleotide + formaldehyde + 7-Methylxanthine
